A compound

[Properties]
- Formula: C10H16N3O6SR

[Reactions]
- RX + Glutathione <=> Halide + this compound (R03522, EC 2.5.1.18)
- this compound + H2O <=> R-S-Cysteinylglycine + L-Glutamate (R03916, EC 2.3.2.2)
- Nitrile + Glutathione <=> Hydrogen cyanide + this compound (R08511, EC 2.5.1.18)
- Sulfuric monoester + Glutathione <=> Sulfate + this compound (R08512, EC 2.5.1.18)
- Hepatotoxins + Glutathione <=> this compound (R11905, EC 2.5.1.18)
- this compound + H2O <=> [Gamma-glutamyl-L-cysteine]-S-conjugate + Glycine (R12941, EC 3.4.17.25)

[Pathways]
- Glutathione metabolism (map00480)
- Drug metabolism - other enzymes (map00983)
- Metabolic pathways (map01100)

The compound described above: R-S-Glutathione
KEGG compound C02320

[Comment]
- Generic compound in reaction hierarchy

[Cross-references]
- PubChem: 5373
